IL10RB-DT (Homo sapiens): relations recorded in Comparative Toxicogenomics Database

IL10RB-DT is affected by 17beta-hydroxy-5alpha-androstan-3-one [PMID 29581250]; cisplatin [PMID 27392435]; fipronil [PMID 28991164]; nickel atom [PMID 24768652, 25583101]; valproic acid [PMID 27188386].